AR-TMF1 complex
Homo sapiens, CORUM

Interaction between androgen receptor and TMF1 can significantly be enhanced in the presence of DHT. It was shown, that TMF1 can also increase transcription activity of the glucocorticoid receptor (NR3C1) and the progesterone receptor (PGR).

Synonyms: AR-ARA160 complex
Functions: nucleus; response to testosterone; positive regulation of DNA-templated transcription; cellular response to steroid hormone stimulus
Drugs: Using luciferase reporter gene experiments in PC-3 cells, it was shown that (the non-FDA approved drug) dihydrotestosterone (DHT) increases the activity of the AR-TMF1 complex (PMID: 10428808).
Cell line: PC-3 cells
Purification: two hybrid; coimmunoprecipitation; far western blotting
Reference: PMID 10428808

Subunits (2):
- AR (androgen receptor): Androgen receptor
- TMF1 (TATA element modulatory factor 1): TATA element modulatory factor
